KLHL8 (kelch-like 8 (Drosophila))
Signalling relations curated in SPIKE. Organism: Homo sapiens.

- Interacts with: KCTD5 (IP) [PMID 16713569]; TDO2 (IP) [PMID 16713569]; ELOB (IP) [PMID 16713569]; INMT (IP) [PMID 16713569]; COIL (IP) [PMID 16713569]; ARF1 (IP) [PMID 16713569]; UBA52 (IP) [PMID 16713569]; ARRDC2 (IP) [PMID 16713569]; TBL2 (IP) [PMID 16713569]; POLR2H (IP) [PMID 16713569]; OSTF1 (IP) [PMID 16713569]; ATP5F1B (IP) [PMID 16713569]; USP7 (IP) [PMID 16713569]; SNUPN (IP) [PMID 16713569]; BCO1 (IP) [PMID 16713569]; TRAPPC3 (IP) [PMID 16713569]; U2AF2 (IP) [PMID 16713569]; CDC37 (IP) [PMID 16713569]; MAD2L1 (IP) [PMID 16713569]; RAN (IP) [PMID 16713569]; RAPSN (IP) [PMID 16713569]; ATXN1 (IP) [PMID 16713569]; GNPNAT1 (IP) [PMID 16713569]; PSMA5 (IP) [PMID 16713569]; PSMB1 (IP) [PMID 16713569]
- Interacts with: PSMA7 (IP) [PMID 16713569]; PSMA3 (IP) [PMID 16713569]; PSMA2 (IP) [PMID 16713569]; PSMA1 (IP) [PMID 16713569]; MAPK1 (IP) [PMID 16713569]; MAP2K7 (IP) [PMID 16713569]; RPLP2 (IP) [PMID 16713569]; WDR55 (IP) [PMID 16713569]; UFC1 (IP) [PMID 16713569]; CKM (IP) [PMID 16713569]; MAPK14 (IP) [PMID 16713569]; SNRNP70 (IP) [PMID 16713569]; CKB (IP) [PMID 16713569]; GSTZ1 (IP) [PMID 16713569]; MAP2K4 (IP) [PMID 16713569]; OTUB1 (IP) [PMID 16713569]; NUDT21 (IP) [PMID 16713569]; WDR4 (IP) [PMID 16713569]